Possible Homo sapiens genes, matched automatically to the figure's text: HYCC1, ATP8A2, MTG1, IRF3, STING1, IFNA1, CD8A, CD8B

Caption: Activation of the cGAS-STING pathway in hepatocellular carcinoma (HCC) by various stimuli, including radiotherapy. Radiofrequency ablation, cell death, radiation, and nanomedicine can induce the release of mitochondrial DNA and/or dsDNA. This dsDNA binds to cGAS, leading to the production of cGAMP. cGAMP acts as a second messenger, activating STING localized in the ER. Activated STING translocates to the Golgi apparatus, where it recruits and activates TBK1 and IKK. TBK1 phosphorylates IRF3, leading to its dimerization and translocation to the nucleus, where it induces the expression of IFN. IKK phosphorylates IκB, leading to its degradation and the release of nuclear factor kappa-light-chain-enhancer of activated B cells (NF-κB). NF-κB also translocates to the nucleus and induces the expression of pro-inflammatory cytokines. IFN released from the tumor cells can act in an autocrine or paracrine manner to upregulate MHC-I expression, promoting antigen presentation to CD8+ T cells. This can lead to cross-priming and activation of anti-tumor immunity. IFN can also promote DC maturation, resulting in enhanced antigen presentation and T cell activation. Additionally, IFN can reduce the number of regulatory T cells (Treg cells) and MDSC cells, which suppress anti-tumor immunity. These processes collectively contribute to the anti-tumor immune response and enhance the efficacy of radiotherapy in HCC
Paper: Targeting cGAS-STING: modulating the immune landscape of hepatic diseases. Feng Xue, et al. Front Immunol. 2025;16(NA). PMC11911377, F4
Pathway figure: Activation of the cGAS-STING pathway in hepatocellular carcinoma (HCC) by various stimuli, including radiotherapy
